mimosine biosynthesis

Organisms with evidence: Leucaena leucocephala
Source: PlantCyc 17.0

Identifier: PWY-4985
Pathway class: Non-Protein Amino Acid Biosynthesis
Expected taxonomic range: Fabaceae

Summary:
Over 200 non-protein amino acids are present in plants. Many occur in free forms while some are detected in peptide conjugates. Many have toxic properties. The role of non-protein amino acids in plants has been proposed to include serving as defense compounds against predators, as storage forms of carbon and nitrogen, and as detoxification products. L-mimosine, β-(3-hydroxy-4-pyridon-1-yl)-L-alanine, is a non-protein amino acid found in the legume species Mimosa pudica and Leucaena leucocephala. It can cause loss of hairs in growing animals. Mimosine is synthesized by a reaction mechanism comparable to the biosynthesis of cysteine (see L-cysteine biosynthesis I) in that both use O-acetyl-L-serine as the donor of the alanyl group. In fact, it was shown in Leucaena leucocephala the enzymatic activities catalyzing the synthesis of minosine and cysteine reside in a single enzyme, cysteine synthase. A similar observation was made in water melon where the cysteine synthase catalyzes not only the synthesis of cysteine but also β-pyrazole-1-ylalanine, see: β-pyrazole-1-ylalanine biosynthesis.

Reaction steps:
1. O-acetyl-L-serine + pyridine-3,4-diol => L-mimosine + H+ + acetate (EC 2.5.1.52; RXN-7461)
   enzyme: mimosine synthase [Leucaena leucocephala], gene not recorded; inhibited by sodium tetrahydridoborate, pyridoxal 5'-phosphate, hydroxylamine. Note: The enzyme is a homodimer. Each subunit contains one molecule of pyridoxal 5'-phosphate. Addition of pyridoxal 5'-phosphate is however inhibitory to the enzyme activity.
